MNXR202460: reaction in the MetaNetX namespace

Reaction: Cbl + A = AH2 + cob(III)alamin
Not balanced or not checked.

The same reaction in each source database:
- Rhea 76471: cob(III)alamin + AH2 = cob(I)alamin + A + 2 H(+)
